Regulon: preQ1-II regulon
Species: Streptococcus pneumoniae TIGR4
Database: RegPrecise 3
Biological process: Queuosine biosynthesis
Effector: Pre-queuosine
Regulator family: RF01054
Regulog: preQ1-II - Streptococcaceae
Regulator type: RNA regulatory element
Size: 1 genes in 1 operons
Method: comparative genomics reconstruction; positions are relative to the first gene's start codon

Regulated operons:
Operon queT
  Element: GTGCTATACTAGTAA... at -93 (score 100.7)
  queT (SP_1012): Substrate-specific component QueT (COG4708) of predicted queuosine-regulated ECF transporter
